Automatic matches of the figure's words to Homo sapiens gene names (unchecked): SSB, OGG1, NEIL1, PARP1, XRCC1, MSH2, MSH3, MSH6, PCNA, ATR, ATM, XRCC4, BRCA1, BRCA2, RAD51
Automatic matches of the figure's words to Mus musculus gene names (unchecked): Ssb, Ogg1, Neil1, Parp1, Pol6, Xrcc1, Msh2, Msh3, Msh6, Pcna, Atr, Atm, Xrcc4, Brca1, Brca2, Rad51

Caption: Schematic overview of common DNA damage types and their repair pathways in normal physiology. DNA base modification (e.g., 8-oxo-7, 8-dihydroguanine) can be repaired by base excision repair (BER) initiated with the removal of the oxidized base by specific DNA glycosylases, leading to the generation of single-strand break (SSB), which are eventually resolved by SSB repair (SSBR) pathway involving DNA polymerase β and DNA ligase 3. DNA mismatches (MM) are repaired through the mismatch repair (MMR) pathway. MM can be recognized by a group of very conserved MutS homologs (e.g., MSH2, MSH3, and MSH6), and the DNA altered region is eventually replaced through the action of DNA polymerase δ and DNA ligase 1. Double strand breaks (DSBs) are sensed by MRE11-RAD50-NBS1, ATM, ATR, DNA-PK, while cells can choose different pathways (homologous recombination (HR), nonhomologous end joining (NHEJ), or microhomology-mediated end joining (MMEJ)) to repair the breaks, based on the cell types, cell phases and the structure of the DNA break ends. DNA repair deficiency is linked to human diseases like cancer and neurodegeneration, as well as aging. *Indicates the base modification of DNA.
Paper: DNA Damage and Repair Deficiency in ALS/FTD-Associated Neurodegeneration: From Molecular Mechanisms to Therapeutic Implication. Haibo Wang, et al. Front Mol Neurosci. 2021;14:784361. PMC8716463, F1
Pathway figure: DNA Damage and Repair Deficiency in ALS/FTD-Associated Neurodegeneration: From Molecular Mechanisms to Therapeutic Implication
